A biochemical reaction

Equation:
Adenine + H2O + Oxygen <=> 8-Hydroxyadenine + Hydrogen peroxide

Compounds:
* H2O (C00001, H2O)
* Oxygen (C00007, O2)
* Hydrogen peroxide (C00027, H2O2)
* Adenine (C00147, C5H5N5)
* 8-Hydroxyadenine (C22499, C5H5N5O)

Substrate-product pairs:
* Adenine / 8-Hydroxyadenine (RC00143)

Pathways:
* Purine metabolism (map00230)

The reaction described above: adenine:oxygen oxidoreductase
KEGG reaction R12989

Enzymes:
* xanthine oxidase (EC 1.17.3.2)

Orthologs:
* xanthine dehydrogenase/oxidase (XDH, K00106): human XDH; Arabidopsis XDH1, XDH2
